Organism: Clostridium perfringens ATCC 13124
Source: RegPrecise 3
Regulator type: RNA regulatory element
Size: 1 genes in 1 operons
Method: comparative genomics reconstruction; positions are relative to the first gene's start codon

Regulated operons:
Operon trpS
  Element: AAATATCAATGACAA... at -345 (score 119)
  trpS (CPF_0614): Tryptophanyl-tRNA synthetase (EC 6.1.1.2) ## proteobacterial type

Regulon: T-box(Trp) regulon
Biological process: Amino acid metabolism
Effector: Trp-tRNA
Regulator family: RF00230
Regulog: T-box(Trp) - Clostridiaceae
